Defective transport of neurotransmitters by SLC6A3 causes Parkinsonism-dystonia infantile (PKDYS)

Organism: Homo sapiens
Source: Reactome R-HSA-5660724

The human gene SLC6A3 encodes the sodium-dependent dopamine transporter DAT which mediates the Na-dependent re-uptake of dopamine (DA) from the synaptic cleft back into cells, thereby terminating the action of DA (Broer & Gether 2012, Schweikhard & Ziegler 2012). Defects in SLC6A3 can cause Parkinsonism-dystonia infantile (PKDYS; MIM:613135), a neurodegenerative disorder characterised by infantile onset of parkinsonism and dystonia (Kurian et al. 2011).
Evidence (PubMed): 21777827, 22519513, 23177982

Part of: SLC transporter disorders

Steps:

(1) Defective SLC6A3 does not cotransport DA, Na+ from extracellular region to cytosol
Failed reaction: it does not take place, and no products form. Normal inputs: Na+ + DA
Compartment: extracellular region
Defective catalyst: SLC6A3 mutants [plasma membrane], lacking its normal monoamine transmembrane transporter activity
The human gene SLC6A3 encodes the sodium-dependent dopamine transporter DAT which mediates the Na-dependent re-uptake of dopamine (DA) from the synaptic cleft back into cells, thereby terminating the action of DA. Defects in SLC6A3 can cause Parkinsonism-dystonia infantile (PKDYS; MIM:613135), a neurodegenerative disorder characterised by infantile onset of parkinsonism and dystonia. Mutations that can cause PKDYS include L368Q, P395L, L224P and R521W (Kurian et al. 2009, Kurian et al. 2011).
Where:
  DA = dopaminium(1+)
  SLC6A3 mutants = any of SLC6A3 L224P, SLC6A3 L368Q, SLC6A3 P395L, SLC6A3 R521W
Evidence (PubMed): 21112253, 19478460

Genes (1): SLC6A3